Asenapine Drug Metabolism (SMP0130905, PW132573)

Organism: Homo sapiens
Category: Metabolite Pathway / Metabolic

Summary
Asenapine is a drug that is not metabolized by the human body as determined by current research and biotransformer analysis. Asenapine passes through the liver and is then excreted from the body mainly through the kidney.

Proteins
Solute carrier organic anion transporter family member 1B1 (SLCO1B1, Q9Y6L6)

Compounds and other labels in the diagram
Liver

References
PMID 29126136, PMID 10358072, PMID 10601278, PMID 10644574